MNXR120066: reaction in the MetaNetX namespace

Reaction: all-trans-beta-carotene + a reduced two electron carrier + O2 = 4-hydroxy-all-trans-beta-carotene + Acceptor + H2O
Not balanced or not checked.

The same reaction in each source database:
- MetaCyc RXN-16413: beta-carotene + dioxygen + a reduced two electron carrier => isocryptoxanthin + H2O + an oxidized electron carrier
- ModelSEED rxn43675: O2 + beta-Carotene + Donor-H2 = H2O + Acceptor + 4-hydroxy-beta,beta-carotene
